Organisms with evidence: Homo sapiens, Cereibacter sphaeroides, Rhodobacter capsulatus, Escherichia coli str. K-12 substr. MG1655, Arabidopsis thaliana, Nicotiana tabacum, Mus musculus, Bacillus subtilis subsp. subtilis str. 168, Chlamydomonas reinhardtii, Blastochloris viridis, Leptolyngbya boryana, Chlorobaculum tepidum, Synechocystis sp. PCC 6803, Chlorobaculum tepidum TLS
Source: MetaCyc
The source copy stores no step order; order and directions below are inferred from shared metabolites.

Reaction steps:
1. H+ + glycine + succinyl-CoA => CO2 + coenzyme A + 5-aminolevulinate (EC 2.3.1.37)
   enzyme: 5-aminolevulinate synthase [Homo sapiens], encoded by ALAS1 (OK/SW-cl.121), ALAS2 (P22557); located in mitochondrion
   enzyme: 5-aminolevulinate synthase, gene not recorded (protein 5-aminolevulinate synthase subunit); cofactors: pyridoxal 5'-phosphate; inhibited by aminomalonate (competitive), heme b (noncompetitive), iodoacetamide, N-ethylmaleimide, diethylpyrocarbonate, diacetyl
   enzyme: 5-aminolevulinate synthase [Cereibacter sphaeroides], encoded by hemT (RHOS4_30750), hemA
   enzyme: 5-aminolevulinate synthase, encoded by ORF34 (Q52V68); cofactors: pyridoxal 5'-phosphate
2. 2 5-aminolevulinate => H+ + 2 H2O + porphobilinogen (EC 4.2.1.24)
   enzyme: porphobilinogen synthase [Homo sapiens], encoded by ALAD (P13716)
   enzyme: porphobilinogen synthase [Rhodobacter capsulatus], encoded by hemB (P42504)
   enzyme: porphobilinogen synthase, gene not recorded (protein δ-aminolevulinate dehydratase subunit); activated by ammonium (allosteric), K+ (allosteric), Li+ (allosteric), Rb+ (allosteric); inhibited by Mn2+, heme b, p-chloromercuribenzoate, hydrogen cyanide (competitive), pyridoxamine, pyridoxal 5'-phosphate (noncompetitive), pyridoxal, Mg2+, protoporphyrin IX
   enzyme: porphobilinogen synthase [Escherichia coli], encoded by hemB (b0369); cofactors: Zn2+; inhibited by o-phenanthroline, Mg2+; located in cytosol
   enzyme: porphobilinogen synthase [Cereibacter sphaeroides], encoded by hemB
3. 4 porphobilinogen + H2O => preuroporphyrinogen + 4 ammonium (EC 2.5.1.61)
   enzyme: hydroxymethylbilane synthase [Escherichia coli], encoded by hemC (b3805); cofactors: dipyrromethane cofactor; inhibited by pyridoxal 5'-phosphate, sodium tetrahydridoborate; located in cytosol
   enzyme: porphobilinogen deaminase [Arabidopsis thaliana], encoded by HEMC (At5g08280); cofactors: dipyrromethane cofactor; inhibited by Co2+, Zn2+, Ag+, Hg2+, hydroxylamine, Na+, 2-bromoporphobilinogen (competitive), ammonia, K+, Cd2+; located in chloroplast
   enzyme: porphobilinogen deaminase, gene not recorded; inhibited by I2, p-chloromercuribenzoate, Hg2+, N-ethylmaleimide
   enzyme: porphobilinogen deaminase [Homo sapiens], encoded by HMBS (P08397)
   enzyme: porphobilinogen deaminase [Cereibacter sphaeroides], encoded by hemC
4. preuroporphyrinogen => uroporphyrinogen-III + H2O (EC 4.2.1.75)
   enzyme: uroporphyrinogen III cosynthetase, gene not recorded; inhibited by sodium chloride, potassium chloride, Mg2+, sodium sulfate, ammonium chloride
   enzyme: uroporphyrinogen-III synthase [Escherichia coli], encoded by hemD (b3804); located in cytosol
   enzyme: uroporphyrinogen III synthase [Arabidopsis thaliana], encoded by AT2G26540 (At2g26540); located in chloroplast
   enzyme: uroporphyrinogen III synthase, gene not recorded
   enzyme: uroporphyrinogen-III synthase [Homo sapiens], encoded by UROS (P10746)
5. uroporphyrinogen-III + 4 H+ => coproporphyrinogen III + 4 CO2 (EC 4.1.1.37)
   enzyme: uroporphyrinogen decarboxylase [Escherichia coli], encoded by hemE (b3997); located in cytosol
   enzyme: uroporphyrinogen decarboxylase [Homo sapiens], encoded by UROD (P06132)
   enzyme: uroporphyrinogen decarboxylase, gene not recorded; inhibited by N-ethylmaleimide, coproporphyrin I, uroporphyrin III, Cu2+, uroporphyrin I, Hg2+, porphobilinogen, phenylglyoxal, coproporphyrin III, iodoacetamide, haematoporphyrin IX
   enzyme: uroporphyrinogen decarboxylase [Nicotiana tabacum], encoded by UROD (Q42967); located in chloroplast stroma
   enzyme: uroporphyrinogen-III decarboxylase [Mus musculus], encoded by Urod (P70697)
   enzyme: uroporphyrinogen III decarboxylase [Bacillus subtilis], encoded by hemE (BSU10120); located in cytosol
   enzyme: uroporphyrinogen decarboxylase [Cereibacter sphaeroides], encoded by hemE
6. 2 S-adenosyl-L-methionine + coproporphyrinogen III => protoporphyrinogen IX + 2 CO2 + 2 L-methionine + 2 5'-deoxyadenosine (EC 1.3.98.3)
   enzyme: coproporphyrinogen dehydrogenase [Cereibacter sphaeroides], encoded by hemN (RHOS4_19250); cofactors: a [4Fe-4S] iron-sulfur cluster
   enzyme: coproporphyrinogen III dehydrogenase [Escherichia coli], encoded by hemN (b3867); cofactors: a [4Fe-4S] iron-sulfur cluster; located in cytosol
7. 3 menaquinone [out] + protoporphyrinogen IX => 3 menaquinol [out] + protoporphyrin IX (EC 1.3.5.3)
   enzyme: protoporphyrinogen dehydrogenase [Escherichia coli], encoded by hemG (b3850); cofactors: FMN; located in cytosol, membrane
8. ATP + protoporphyrin IX + Mg2+ + H2O => 3 H+ + Mg-protoporphyrin + phosphate + ADP (EC 6.6.1.1)
   enzyme: magnesium chelatase [Cereibacter sphaeroides], encoded by bchI (RHOS4_18780) + bchD (RHOS4_18790) + bchH (RHOS4_18920)
   enzyme: magnesium chelatase [Nicotiana tabacum], encoded by CHLD (O24133) + CHLH (O22434) + CHLI (O22436); inhibited by ATP
   enzyme: magnesium chelatase [Arabidopsis thaliana], encoded by GUN5 (At5g13630) + CHLD (At1g08520) + CH42 (At4g18480); located in chloroplast
9. S-adenosyl-L-methionine + Mg-protoporphyrin => S-adenosyl-L-homocysteine + magnesium-protoporphyrin IX 13-monomethyl ester (EC 2.1.1.11)
   enzyme: magnesium protoporphyrin IX methyltransferase [Cereibacter sphaeroides], encoded by bchM (Q59780)
   enzyme: S-adenosyl-L-methionine:Mg-protoporphyrin IX methyltransferase [Chlamydomonas reinhardtii], encoded by CHLM (A8JGJ6); located in chloroplast
   enzyme: magnesium protoporphyrin IX methyltransferase [Arabidopsis thaliana], encoded by CHLM (At4g25080); located in thylakoid membrane, chloroplast membrane
10. S-adenosyl-L-methionine + magnesium-protoporphyrin IX 13-monomethyl ester + H2O => 131-hydroxy-magnesium-protoporphyrin IX 13-monomethyl ester + 5'-deoxyadenosine + L-methionine + H+ (EC 1.14.13)
   enzyme: magnesium-protoporphyrin IX 13-monomethyl ester cyclase [Rhodobacter capsulatus], encoded by bchE (RCAP_rcc00669); cofactors: adenosylcobalamin
11. S-adenosyl-L-methionine + 131-hydroxy-magnesium-protoporphyrin IX 13-monomethyl ester => 131-oxo-magnesium-protoporphyrin IX 13-monomethyl ester + 5'-deoxyadenosine + L-methionine + H+ (EC 1.14.13)
   enzyme: 131-hydroxy-magnesium-protoporphyrin IX monomethyl ester cyclase [Rhodobacter capsulatus], encoded by bchE (RCAP_rcc00669); cofactors: adenosylcobalamin
12. S-adenosyl-L-methionine + 131-oxo-magnesium-protoporphyrin IX 13-monomethyl ester => 3,8-divinyl protochlorophyllide a + 5'-deoxyadenosine + L-methionine + 2 H+ (EC 1.14.13)
   enzyme: 131-oxo- magnesium-protoporphyrin IX monomethyl ester cyclase [Rhodobacter capsulatus], encoded by bchE (RCAP_rcc00669); cofactors: adenosylcobalamin, a [4Fe-4S] iron-sulfur cluster
13. 3,8-divinyl protochlorophyllide a + 2 reduced ferredoxin [iron-sulfur] cluster + 2 ATP + 2 H2O => 3,8-divinyl chlorophyllide a + 2 oxidized ferredoxin [iron-sulfur] cluster + 2 ADP + 2 phosphate (EC 1.3.7.7)
   enzyme: light-independent 3,8-divinyl-protochlorophyllide reductase [Rhodobacter capsulatus], encoded by bchL (P0CY53) + bchN (RCAP_rcc00665) + bchB (RCAP_rcc00664); cofactors: a [4Fe-4S] iron-sulfur cluster
   enzyme: ferredoxin:3,8-divinyl-protochlorophyllide reductase [Blastochloris viridis], encoded by bchL (A0A182CZ54) + bchN (A0A0H5BDF8) + bchB (A0A0H5B838)
   enzyme: light-independent protochlorophyllide reductase [Leptolyngbya boryana], encoded by chlL (Q00237) + chlB (P95463) + chlN (Q04607)
14. 3,8-divinyl chlorophyllide a + NADPH + H+ => chlorophyllide a + NADP+ (EC 1.3.1.75)
   enzyme: 3,8-divinyl-chlorophyllide 8-vinyl reductase [Arabidopsis thaliana], encoded by DVR (At5g18660)
   enzyme: 3,8-divinyl chlorophyllide a 8-vinyl-reductase (NADPH) [Chlorobaculum tepidum], encoded by bciA (Q8KDI7); cofactors: Mg2+
15. 3,8-divinyl chlorophyllide a + 2 reduced ferredoxin [iron-sulfur] cluster + 2 H+ => chlorophyllide a + 2 oxidized ferredoxin [iron-sulfur] cluster (EC 1.3.7.13)
   enzyme: divinyl chlorophyllide a 8-vinyl-reductase (ferredoxin) [Synechocystis sp. PCC 6803], encoded by bciB (P74473); cofactors: FAD, a [4Fe-4S] iron-sulfur cluster
   enzyme: 3,8-divinyl chlorophyllide a 8-vinyl-reductase (ferredoxin) [Chlorobium tepidum], encoded by bchZ (Q8KAN1) + bchY (Q8KBG1) + bchX (Q8KCJ6); cofactors: a [4Fe-4S] iron-sulfur cluster
   enzyme: 3,8-divinyl chlorophyllide a 8-vinyl-reductase (ferredoxin) [Rhodobacter capsulatus], encoded by bchX (RCAP_rcc00687) + bchY (RCAP_rcc00688) + bchZ (RCAP_rcc00689); cofactors: a [4Fe-4S] iron-sulfur cluster
   follows step 13
16. chlorophyllide a + H2O => 3-devinyl-3-(1-hydroxyethyl)chlorophyllide a (EC 4.2.1.165)
   enzyme: chlorophyllide hydratase [Rhodobacter capsulatus], encoded by bchF (RCAP_rcc00666)
   follows step 14
17. 3-devinyl-3-(1-hydroxyethyl)chlorophyllide a + ATP + 2 reduced ferredoxin [iron-sulfur] cluster + H2O + H+ => 3-deacetyl-3-(1-hydroxyethyl)bacteriochlorophyllide a + ADP + 2 oxidized ferredoxin [iron-sulfur] cluster + phosphate (EC 1.3.7.15)
   enzyme: 3-hydroxyethyl-chlorophyllide a reductase [Cereibacter sphaeroides], encoded by bchZ (RHOS4_18660) + bchY (RHOS4_18670) + bchX (RHOS4_18680)
   enzyme: 3-hydroxyethylchlorophyllide a reductase [Chlorobium tepidum], encoded by bchZ (Q8KAN1) + bchY (Q8KBG1) + bchX (Q8KCJ6); cofactors: an oxidized unknown electron carrier
   enzyme: 3-hydroxyethylchlorophyllide a reductase [Rhodobacter capsulatus], encoded by bchX (RCAP_rcc00687) + bchY (RCAP_rcc00688) + bchZ (RCAP_rcc00689); cofactors: an oxidized unknown electron carrier
18. chlorophyllide a + ATP + H2O + 2 reduced ferredoxin [iron-sulfur] cluster + H+ => 3-deacetyl-3-vinylbacteriochlorophyllide a + ADP + phosphate + 2 oxidized ferredoxin [iron-sulfur] cluster (EC 1.3.7.15)
   enzyme: chlorophyllide a reductase [Rhodobacter capsulatus], encoded by bchX (RCAP_rcc00687) + bchY (RCAP_rcc00688) + bchZ (RCAP_rcc00689); cofactors: a [4Fe-4S] iron-sulfur cluster
   enzyme: chlorophyllide a reductase [Cereibacter sphaeroides], encoded by bchZ (RHOS4_18660) + bchY (RHOS4_18670) + bchX (RHOS4_18680)
   enzyme: chlorophyllide a reductase [Chlorobium tepidum], encoded by bchZ (Q8KAN1) + bchY (Q8KBG1) + bchX (Q8KCJ6); cofactors: a [4Fe-4S] iron-sulfur cluster
   follows step 14, 15
19. 3-deacetyl-3-vinylbacteriochlorophyllide a + H2O => 3-deacetyl-3-(1-hydroxyethyl)bacteriochlorophyllide a (EC 4.2.1.165)
   enzyme: 3-vinyl bacteriochlorophyllide a hydratase [Rhodobacter capsulatus], encoded by bchF (RCAP_rcc00666)
20. 3-deacetyl-3-(1-hydroxyethyl)bacteriochlorophyllide a + NAD+ => bacteriochlorophyllide a + NADH + H+ (EC 1.1.1.396)
   enzyme: 2-desacetyl-2-hydroxyethyl bacteriochlorophyllide a dehydrogenase [Rhodobacter capsulatus], encoded by bchC (P0CY54)
   follows step 17
21. 3-devinyl-3-(1-hydroxyethyl)chlorophyllide a + NAD+ => 3-acetyl-3-devinylchlorophyllide a + NADH + H+ (EC 1.1.1.396)
   enzyme: 3-hydroxyethyl-bacteriochlorophyllide a dehydrogenase [Rhodobacter capsulatus], encoded by bchC (P0CY54)
   follows step 16
22. 3-acetyl-3-devinylchlorophyllide a + ATP + 2 reduced ferredoxin [iron-sulfur] cluster + H2O + H+ => bacteriochlorophyllide a + ADP + 2 oxidized ferredoxin [iron-sulfur] cluster + phosphate (EC 1.3.7.15)
   enzyme: 3-acetyl-chlorophyllide a reductase [Chlorobium tepidum], encoded by bchZ (Q8KAN1) + bchY (Q8KBG1) + bchX (Q8KCJ6); cofactors: a [4Fe-4S] iron-sulfur cluster
   enzyme: 3-acetyl-chlorophyllide a reductase [Rhodobacter capsulatus], encoded by bchX (RCAP_rcc00687) + bchY (RCAP_rcc00688) + bchZ (RCAP_rcc00689); cofactors: a [4Fe-4S] iron-sulfur cluster
   enzyme: 3-acetyl-chlorophyllide a reductase [Cereibacter sphaeroides], encoded by bchZ (RHOS4_18660) + bchY (RHOS4_18670) + bchX (RHOS4_18680)
23. bacteriochlorophyllide a + geranylgeranyl diphosphate + H+ => geranylgeranyl bacteriochlorophyllide a + diphosphate (EC 2.5.1.133)
   enzyme: bacteriochlorophyll a synthase [Rhodobacter capsulatus], encoded by bchG (RCAP_rcc00671); located in membrane
   follows step 20
24. geranylgeranyl bacteriochlorophyllide a + NADPH + H+ => phyta-2,10,14-trienyl bacteriochlorophyllide a + NADP+
   enzyme: geranylgeranyl-bacteriochlorophyll a reductase [Rhodobacter capsulatus], encoded by bchP (RCAP_rcc00673)
25. phyta-2,10,14-trienyl bacteriochlorophyllide a + NADPH + H+ => phyta-2,14-dienyl bacteriochlorophyllide a + NADP+
   enzyme: dihydrogeranylgeranyl-bacteriochlorophyll a reductase [Rhodobacter capsulatus], encoded by bchP (RCAP_rcc00673)
26. phyta-2,14-dienyl bacteriochlorophyllide a + NADPH + H+ => bacteriochlorophyll a + NADP+
   enzyme: tetrahydrogeranylgeranyl-bacteriochlorophyll a reductase [Rhodobacter capsulatus], encoded by bchP (RCAP_rcc00673)

Genes (45): ALAS1, hemT, ORF34, ALAS2, hemA, ALAD, hemB, hemC, HEMC, HMBS, hemD, AT2G26540, UROS, hemE, UROD, Urod, hemN, hemG, bchI, bchD, bchH, CHLD, CHLH, CHLI, GUN5, CH42, bchM, CHLM, bchE, bchL, bchN, bchB, chlL, chlB, chlN, DVR, bciA, bciB, bchZ, bchY, bchX, bchF, bchC, bchG, bchP

This is the pathway superpathway of bacteriochlorophyll a biosynthesis

Identifier: PWY-5529
Pathway class: Chlorophyll a Biosynthesis
Sub-pathways: tetrapyrrole biosynthesis II (from glycine); bacteriochlorophyll a biosynthesis; 3,8-divinyl-chlorophyllide a biosynthesis II (anaerobic)
Expected taxonomic range: Chlorobiales; Chromatiales; Rhodospirillales; Rhodobacterales
Key reactions: anaerobic magnesium-protoporphyrin IX monomethyl ester cyclase; anaerobic magnesium-protoporphyrin IX monomethyl ester cyclase; anaerobic magnesium-protoporphyrin IX monomethyl ester cyclase
